5alpha-cholest-7-en-3-one (cpd40317) in ModelSEED biochemistry

formula C27H44O, charge 0; SMILES CC(C)CCC[C@@H](C)[C@H]1CC[C@H]2C3=CC[C@H]4CC(=O)CC[C@]4(C)[C@H]3CC[C@]12C; InChIKey FLRPNSKUGCVRRB-IINKENNYSA-N

Synonyms: (5-alpha)-Cholest-7-en-3-one; (5alpha)-cholest-7-en-3-one; lathosterone

MetaCyc CPD-22137; ChEBI 71550

Formed in:
- NAD + Lathosterol <=> NADH + H+ + 5alpha-cholest-7-en-3-one (rxn50394)
- NAD + 3beta-Hydroxy-5alpha-cholest-7-ene-4alpha-carboxylate <=> NADH + CO2 + 5alpha-cholest-7-en-3-one (rxn58906)
- NADP + Lathosterol <=> NADPH + H+ + 5alpha-cholest-7-en-3-one (rxn60024)
Consumed in:
- 3 NADPH + 3 O2 + 2 H+ + 5alpha-cholest-7-en-3-one => 4 H2O + 3 NADP + (25S)-Delta7-dafachronate (rxn50393)
- S-Adenosyl-L-methionine + 5alpha-cholest-7-en-3-one <=> S-Adenosyl-homocysteine + H+ + 4alpha-Methyl-5alpha-cholest-7-en-3-one (rxn50395)
- 3 O2 + 5alpha-cholest-7-en-3-one + 3 reduced [NADPH--hemoprotein reductase] <=> 4 H2O + 4 H+ + (25S)-Delta7-dafachronate + 3 oxidized [NADPH--hemoprotein reductase] (rxn56126)